Candidate Homo sapiens genes, from OCR of the figure and alias matching: AHR, TF, AHRR, ARNT
Candidate Mus musculus genes, from OCR of the figure and alias matching: Ahr, Ahrr, Arnt, Ie

Caption: Hypothetical scheme of AhRR repression on AhR activity and the consequences in endpoints. Inhibition of the canonical AhR/ARNT pathway by AhRR can be mediated through a simple negative feedback mechanism based on its ability to form a complex with AhR’s dimerization partner ARNT. Furthermore, the AhRR can repress inflammatory genes independently from AhR/ARNT by interacting with other transcription factors (TF) such as subunits of the C/EBP and NF-κB family, which are involved in non-canonical AhR signaling.
Paper: Transgenic Overexpression of Aryl Hydrocarbon Receptor Repressor (AhRR) and AhR-Mediated Induction of CYP1A1, Cytokines, and Acute Toxicity. Christoph F.A. Vogel, et al. Environ Health Perspect. 2016 Jul;124(7):1071-1083. PMC4937866, F13
Pathway figure: AhRR repression on AhR activity and the consequences in endpoints
